Pathway figure: The flow diagram represents the sphingolipid metabolism pathways both in mammals and in yeast
Paper: Role of Inositol Phosphosphingolipid Phospholipase C1, the Yeast Homolog of Neutral Sphingomyelinases in DNA Damage Response and Diseases. Kaushlendra Tripathi. J Lipids. 2015;2015:161392. PMC4544949, Figure 1
Text mining of the figure suggests these Homo sapiens genes: DES, SMS, MIP

Caption: The flow diagram represents the sphingolipid metabolism pathways both in mammals and in yeast. The common steps in both the organisms are shown in yellow boxes. The yeast sphingolipid metabolism pathway steps are shown in red boxes while mammals pathway are shown in green boxes; the positions of sphingomyelinase (SMase) and inositol phosphosphingolipid phospholipase C1 (ISC1) are shown in green and red letters, respectively.
